# Anaphase-promoting complex, srw1 variant
Organism: Schizosaccharomyces pombe 972h-
Complex Portal accession: CPX-765
Also called: apc1-apc2-apc3-apc4-apc5-apc8-apc10-apc11-apc13-apc14-apc15-cut9-hcn1-srw1 complex; Anaphase-Promoting Complex; Anaphase Promoting Complex/Cyclosome; APC/C; APC; Cyclosome

APC, a key regulator of cell cycle progression, is a conserved E3 ubiqutin ligase which facilitates multiubiqutination of cell cycle proteins, including cyclins, so marking them for proteasomal destruction. Generally believed that APC acts as a scaffold that brings E2 enzymes and substrates into close proximity. APC activity is required for metaphase-anaphase transition, mitotic exit, G1 phase and DNA replication. Targets securin for destruction, which is necessary for chromosome segregation. APC seems to have similar function in meiosis. Co-activators, Slp1 and Srw1/Ste9, associate with APC core complex (CPX-763) at specific stages of cell cycle, and are thought to be involved in substrate specificity. APC-Slp1 (CPX-764) is active in presence of high cyclin-cdk activity in M phase but after metaphase when cyclin-cdk activity decreases, Srw1/Ste9 is dephosphorylated, Slp1 is degraded and APC-Srw1/Ste9 activated. Mfr1/Fzr1 (CPX-766) is meiotic co-activator required for sporulation. All APC co-activators, characterized by the presence of sequence elements, C-box and the IR-tail, that mediate their binding to APC, contain a C-terminal WD40 domain, predicted to fold into a propeller-like structure, believed to recognize APC substrates by interacting with specific recognition elements in substrates, D-boxes and KEN-boxes. Genetic inactivation of APC is lethal.

Properties: Contains subunits with cullin and RING-finger domains.

Gene Ontology: anaphase-promoting complex (GO:0005680); anaphase-promoting complex-dependent proteasomal ubiquitin-dependent protein catabolic process (GO:0031145); regulation of ubiquitin-protein ligase activity (GO:1904666); regulation of mitotic cell cycle (GO:0007346)

Components:
- srw1 (WD repeat-containing protein srw1, UniProt O13286)
- hcn1 (Anaphase-promoting complex subunit hcn1, UniProt O13916)
- apc14 (Anaphase-promoting complex subunit 14, UniProt O42659)
- cut20 (Anaphase-promoting complex subunit 4, UniProt O42839)
- apc10 (Anaphase-promoting complex subunit 10, UniProt O42971)
- apc13 (Anaphase-promoting complex subunit 13, UniProt O74358)
- cut23 (Anaphase-promoting complex subunit 8, UniProt O94556)
- apc15 (Anaphase-promoting complex subunit 15, UniProt O94688)
- nuc2 (Anaphase-promoting complex subunit 3, UniProt P10505)
- cut9 (Anaphase-promoting complex subunit cut9, UniProt P41889)
- apc2 (Anaphase-promoting complex subunit 2, UniProt Q874R3)
- apc5 (Anaphase-promoting complex subunit 5, UniProt Q9P4W7)
- cut4 (Anaphase-promoting complex subunit 1, UniProt Q9URV2)
- apc11 (Anaphase-promoting complex subunit 11, UniProt Q9UT86)

EC: 6.3.2.19
Evidence: biological system reconstruction evidence based on inference from background scientific knowledge used in manual assertion (ECO:0005547)
References: PMID 9695848, PMID 15678131, PMID 16896351, PMID 16364911, PMID 10921876, PMID 15797379